Gluconeogenesis in Synechococcus sp. (strain CC9605)

Class: Carbohydrate biosynthesis

Member: Glucose-6-phosphate isomerase, gene pgi (Syncc9605_1381), UniProt Q3AJU7, EC 5.3.1.9
  alpha-D-glucose 6-phosphate = beta-D-fructose 6-phosphate [RHEA:11816]
  Location: Cytoplasm
  Evidence for the pathway: by sequence model
